Caption: The synthesis route of ascorbic derivatives. (a) K2CO3, propargyl bromide, DMSO/THF (9:8), rt, 2 h. (b) N3R, 5% mol CuSO4, 20% mol NaAsc, t-BuOH/EtOH/H2O (2:2:1), rt, 2 h. (c) 2,2 dimethoxypropane, p-toluenesulfonyl chloride, rt, 24 h. (d) K2CO3, propargyl bromide, DMSO/THF (9:8), rt, 2 h. (e) 12 N HCl, THF, rt, 2.5 h. (f) N3R, 5% mol CuSO4, 20% mol NaAsc, t-BuOH/H2O (4:2) or t-BuOH/EtOH/H2O (4:4:2), rt, 2 h.
Paper: Novel Multifunctional Ascorbic Triazole Derivatives for Amyloidogenic Pathway Inhibition, Anti-Inflammation, and Neuroprotection. Jutamas Jiaranaikulwanitch, et al. Molecules. 2021 Mar;26(6):1562. PMC7999550, S1
Pathway figure: Synthesis route of ascorbic derivatives
